Equation: N-carbamoyl-L-aspartate + H2O + 2 H(+) = L-aspartate + NH4(+) + CO2
Left side:
- N-carbamoyl-L-aspartate [N-carbamoyl-L-aspartate(2−)]: CHEBI:32814; formula C5H6N2O5, charge -2; SMILES NC(=O)N[C@@H](CC(=O)[O-])C(=O)[O-]
- H2O [water]: CHEBI:15377; formula H2O, charge 0; SMILES O
- 2 x H(+) [hydron]: CHEBI:15378; formula H, charge 1; SMILES [H+]
Right side:
- L-aspartate [L-aspartate(1−)]: CHEBI:29991; formula C4H6NO4, charge -1; SMILES [NH3+][C@@H](CC(=O)[O-])C(=O)[O-]
- NH4(+) [ammonium]: CHEBI:28938; formula H4N, charge 1; SMILES [NH4+]
- CO2 [carbon dioxide]: CHEBI:16526; formula CO2, charge 0; SMILES O=C=O
Reaction SMILES (left to right): NC(=O)N[C@@H](CC(=O)[O-])C(=O)[O-].[H]O[H].[H+].[H+]>>[NH3+][C@@H](CC(=O)[O-])C(=O)[O-].[H][N+]([H])([H])[H].O=C=O
Status: approved, chemically balanced.
Specific form of: an N-carbamoyl-L-alpha-amino acid + H2O + 2 H(+) = an L-alpha-amino acid + NH4(+) + CO2 (RHEA:17581)

Literature: PMID:14353892

Enzyme classification: EC 3.5.1.7, ureidosuccinase
Gene Ontology function: GO:0050386 ureidosuccinase activity
Cross-references: MetaCyc UREIDOSUCCINASE-RXN; KEGG R00484
Rhea entry RHEA:14365.
